Source: MetaCyc pathway diagram

Processes:
1. NADH + H+ + O2 + (indol-3-yl)acetate => (2-hydroxy-1H-indol-3-yl)acetate + H2O + NAD+
   catalysed by: IacA
2. NADH + (2-hydroxy-1H-indol-3-yl)acetate + O2 + H+ => DiOxIAA + NAD+ + H2O
   catalysed by: IacE
3. DiOxIAA + A(H2) => A + 3-hydroxyindolin-2-one + acetate
4. 3-hydroxyindolin-2-one + A => isatin + A(H2)
   catalysed by: isatine reductase
5. H2O + isatin => isatinate + H+
   catalysed by: isatine amidohydrolase
6. isatinate => anthranilate
7. NAD(P)H + anthranilate + O2 + 3 H+ => CO2 + NAD(P)+ + ammonium + catechol
   catalysed by: anthranilate dioxygenase; anthranilate dioxygenase (AntB, AntA, AntC); anthranilate dioxygenase (anthranilate dioxygenase ferredoxin component, anthranilate dioxygenase oxygenase component large subunit, anthranilate dioxygenase reductase component, anthranilate dioxygenase oxygenase componentsmall subunit)

Pathway name: indole-3-acetate degradation I

Identifier: PWY-2421
